The leukotriene signaling pathway
The Leukotriene Receptor Antagonist Montelukast Attenuates Neuroinflammation and Affects Cognition in Transgenic 5xFAD Mice. Johanna Michael, et al. Int J Mol Sci. 2021 Mar;22(5):2782. PMC7967180, Figure 1

(A) The leukotriene signaling pathway. Leukotrienes arise from arachidonic acid (AA), which is converted to LTA4 by the enzyme 5-Lipoxygenase (5-Lox) and its activating protein (FLAP). LTA4 is either metabolized to LTB4 by LTA4 hydrolase or to LTC4 by LTC4 synthase. From LTC4, the other cysteinyl leukotrienes, i.e., LTD4 and LTE4, arise. Cysteinyl leukotrienes bind to the receptors CysLTR1, CysLTR2 and GPR17. Leukotriene signaling can be inhibited by targeting the receptors for cysteinyl leukotrienes with the leukotriene receptor antagonist montelukast. (B) Experimental setup. Five-month-old 5xFAD transgenic mice were treated daily with vehicle or montelukast in two different doses for 89 days. Behavioral tests were performed between day 72 and day 89. On the last day of the behavioral tests, the mice were perfused, and tissue samples were collected.

Possible Homo sapiens genes, matched automatically to the figure's text: LTB, LTA, GPR17
